MNXR145002: Geranylgeranyl diphosphate reductase

Reaction: 3 NADP(+) + Phytyl diphosphate = (2E,6E,10E)-geranylgeranyl diphosphate + 3 NADPH
Not balanced or not checked.
Compounds:
- NADP(+) (MNXM5; chebi:58349), C21H25N7O17P3, charge -3, SMILES NC(=O)C1=CC=C[N+]([C@@H]2O[C@H](COP(=O)([O-])OP(=O)([O-])OC[C@H]3O[C@@H](N4C=NC5=C4N=CN=C5N)[C@H](OP(=O)([O-])[O-])[C@@H]3O)[C@@H](O)[C@H]2O)=C1
- Phytyl diphosphate (MNXM741282; biggM:phdp)
- (2E,6E,10E)-geranylgeranyl diphosphate (MNXM728266; chebi:58756), C20H33O7P2, charge -3, SMILES CC(C)=CCC/C(C)=C/CC/C(C)=C/CC/C(C)=C/COP(=O)([O-])OP(=O)([O-])[O-]
- NADPH (MNXM738702; chebi:57783), C21H26N7O17P3, charge -4, SMILES NC(=O)C1=CN([C@@H]2O[C@H](COP(=O)([O-])OP(=O)([O-])OC[C@H]3O[C@@H](N4C=NC5=C4N=CN=C5N)[C@H](OP(=O)([O-])[O-])[C@@H]3O)[C@@H](O)[C@H]2O)C=CC1
EC numbers: 1.3.1.83 (geranylgeranyl diphosphate reductase)

The same reaction in each source database:
- BiGG GGDPR (Geranylgeranyl diphosphate reductase): 3 Nicotinamide adenine dinucleotide phosphate + Phytyl diphosphate = 3 H+ + 3 Nicotinamide adenine dinucleotide phosphate - reduced + Geranylgeranyl diphosphate C20H33O7P2
- BiGG GGDR (Geranylgeranyl diphosphate reductase): 3 Nicotinamide adenine dinucleotide phosphate + Phytyl diphosphate = Geranylgeranyl diphosphate C20H33O7P2 + 3 H+ + 3 Nicotinamide adenine dinucleotide phosphate - reduced
